plcxd2 (ZFIN:ZDB-GENE-091204-217)
GO-CAM causal activity model. Organism: Danio rerio.

Other statements:
- plcxd2 (located in cytoplasm) [PMID 25139857]